Type: small molecule
Organism: Homo sapiens

Targets:
[this small molecule] up-regulates the activity of GRPR by chemical activation. PMID 31160049

Regulator: Bombesin
Identifier: CHEBI:80229